Organism: Homo sapiens
Source: CollecTRI2
Regulator class: transcription cofactor
Content: signed links from curated resources and from text mining of abstracts (ExTRI2); counts in brackets are statements of an increase or a decrease

Activated targets (1):
- GRK5 (G protein-coupled receptor kinase 5): ExTRI2 (3 up, 0 down); PMID 21575264

Targets with no sign in the literature, given a positive sign by the database's default rules (2):
- NCF2 (neutrophil cytosolic factor 2): TRRUST; PMID 20025940
- CNBP (CCHC-type zinc finger nucleic acid binding protein): ExTRI2; PMID 23562092

Regulator: MED15 (mediator complex subunit 15)
